One subsystem of Canto-Encalada2022-FBA of simultaneous degradation of ammonia and pollutants (BioModels BIOMD0000001061), a genome-scale metabolic model of Nitrosomonas europaea: 289 reactions and 117 genes (part 2 of 3).
The model assigns no subsystems; reactions are grouped by the KEGG pathway of their KEGG reaction, so a group may be only a fragment of its pathway.

- ATP [cytosol] + H2O [cytosol] + Phosphatidylethanolamine (dioctadecanoyl, n-C18:0) [cytosol] → ADP [cytosol] + H+ [cytosol] + Phosphate [cytosol] + Phosphatidylethanolamine (dioctadecanoyl, n-C18:0) [periplasm]. Phosphatidylethanolamine transport via ABC system (n-C18:0, periplasm), encoded by ALW85_RS12795.
- ATP [cytosol] + H2O [cytosol] + Phosphatidylethanolamine (dioctadec-11-enoyl, n-C18:1) [cytosol] → ADP [cytosol] + H+ [cytosol] + Phosphate [cytosol] + Phosphatidylethanolamine (dioctadec-11-enoyl, n-C18:1) [periplasm]. Phosphatidylethanolamine transport via ABC system (n-C18:1, periplasm), encoded by ALW85_RS12795.
- ATP [cytosol] + H2O [cytosol] + Phosphatidylglycerol (didodecanoyl, n-C12:0) [cytosol] → ADP [cytosol] + H+ [cytosol] + Phosphate [cytosol] + Phosphatidylglycerol (didodecanoyl, n-C12:0) [periplasm]. Phosphatidylglycerol transport via ABC system (n-C12:0, periplasm), encoded by ALW85_RS12795.
- ATP [cytosol] + H2O [cytosol] + Phosphatidylglycerol (ditetradecanoyl, n-C14:0) [cytosol] → ADP [cytosol] + H+ [cytosol] + Phosphate [cytosol] + Phosphatidylglycerol (ditetradecanoyl, n-C14:0) [periplasm]. Phosphatidylglycerol transport via ABC system (n-C14:0, periplasm), encoded by ALW85_RS12795.
- ATP [cytosol] + H2O [cytosol] + Phosphatidylglycerol (ditetradec-7-enoyl, n-C14:1) [cytosol] → ADP [cytosol] + H+ [cytosol] + Phosphate [cytosol] + Phosphatidylglycerol (ditetradec-7-enoyl, n-C14:1) [periplasm]. Phosphatidylglycerol transport via ABC system (n-C14:1, periplasm), encoded by ALW85_RS12795.
- ATP [cytosol] + H2O [cytosol] + Phosphatidylglycerol (dihexadecanoyl, n-C16:0) [cytosol] → ADP [cytosol] + H+ [cytosol] + Phosphate [cytosol] + Phosphatidylglycerol (dihexadecanoyl, n-C16:0) [periplasm]. Phosphatidylglycerol transport via ABC system (n-C16:0, periplasm), encoded by ALW85_RS12795.
- ATP [cytosol] + H2O [cytosol] + Phosphatidylglycerol (dihexadec-9-enoyl, n-C16:1) [cytosol] → ADP [cytosol] + H+ [cytosol] + Phosphate [cytosol] + Phosphatidylglycerol (dihexadec-9-enoyl, n-C16:1) [periplasm]. Phosphatidylglycerol transport via ABC system (n-C16:1, periplasm), encoded by ALW85_RS12795.
- ATP [cytosol] + H2O [cytosol] + Phosphatidylglycerol (dioctadecanoyl, n-C18:0) [cytosol] → ADP [cytosol] + H+ [cytosol] + Phosphate [cytosol] + Phosphatidylglycerol (dioctadecanoyl, n-C18:0) [periplasm]. Phosphatidylglycerol transport via ABC system (n-C18:0, periplasm), encoded by ALW85_RS12795.
- ATP [cytosol] + H2O [cytosol] + Phosphatidylglycerol (dioctadec-11-enoyl, n-C18:1) [cytosol] → ADP [cytosol] + H+ [cytosol] + Phosphate [cytosol] + Phosphatidylglycerol (dioctadec-11-enoyl, n-C18:1) [periplasm]. Phosphatidylglycerol transport via ABC system (n-C18:1, periplasm), encoded by ALW85_RS12795.
- ATP [cytosol] + H2O [cytosol] + Phosphatidylglycerophosphate (didodecanoyl, n-C12:0) [cytosol] → ADP [cytosol] + H+ [cytosol] + Phosphate [cytosol] + Phosphatidylglycerophosphate (didodecanoyl, n-C12:0) [periplasm]. Phosphatidylglycerophosphate transport via ABC system (n-C12:0, periplasm), encoded by ALW85_RS12795.
- ATP [cytosol] + H2O [cytosol] + Phosphatidylglycerophosphate (ditetradecanoyl, n-C14:0) [cytosol] → ADP [cytosol] + H+ [cytosol] + Phosphate [cytosol] + Phosphatidylglycerophosphate (ditetradecanoyl, n-C14:0) [periplasm]. Phosphatidylglycerophosphate transport via ABC system (n-C14:0, periplasm), encoded by ALW85_RS12795.
- ATP [cytosol] + H2O [cytosol] + Phosphatidylglycerophosphate (ditetradec-7-enoyl, n-C14:1) [cytosol] → ADP [cytosol] + H+ [cytosol] + Phosphate [cytosol] + Phosphatidylglycerophosphate (ditetradec-7-enoyl, n-C14:1) [periplasm]. Phosphatidylglycerophosphate transport via ABC system (n-C14:1, periplasm), encoded by ALW85_RS12795.
- ATP [cytosol] + H2O [cytosol] + Phosphatidylglycerophosphate (dihexadecanoyl, n-C16:0) [cytosol] → ADP [cytosol] + H+ [cytosol] + Phosphate [cytosol] + Phosphatidylglycerophosphate (dihexadecanoyl, n-C16:0) [periplasm]. Phosphatidylglycerophosphate transport via ABC system (n-C16:0, periplasm), encoded by ALW85_RS12795.
- ATP [cytosol] + H2O [cytosol] + Phosphatidylglycerophosphate (dihexadec-9-enoyl, n-C16:1) [cytosol] → ADP [cytosol] + H+ [cytosol] + Phosphate [cytosol] + Phosphatidylglycerophosphate (dihexadec-9-enoyl, n-C16:1) [periplasm]. Phosphatidylglycerophosphate transport via ABC system (n-C16:1, periplasm), encoded by ALW85_RS12795.
- ATP [cytosol] + H2O [cytosol] + Phosphatidylglycerophosphate (dioctadecanoyl, n-C18:0) [cytosol] → ADP [cytosol] + H+ [cytosol] + Phosphate [cytosol] + Phosphatidylglycerophosphate (dioctadecanoyl, n-C18:0) [periplasm]. Phosphatidylglycerophosphate transport via ABC system (n-C18:0, periplasm), encoded by ALW85_RS12795.
- ATP [cytosol] + H2O [cytosol] + Phosphatidylglycerophosphate (dioctadec-11-enoyl, n-C18:1) [cytosol] → ADP [cytosol] + H+ [cytosol] + Phosphate [cytosol] + Phosphatidylglycerophosphate (dioctadec-11-enoyl, n-C18:1) [periplasm]. Phosphatidylglycerophosphate transport via ABC system (n-C18:1, periplasm), encoded by ALW85_RS12795.
- ATP [cytosol] + H2O [cytosol] + Protoheme [cytosol] → ADP [cytosol] + H+ [cytosol] + Phosphate [cytosol] + Protoheme [periplasm]. Protoheme transport via ABC system (periplasm) (EC 3.6.3.41), encoded by ALW85_RS03990 and ALW85_RS03985 and ALW85_RS03995.
- ATP [cytosol] + H2O [cytosol] + Phosphate [periplasm] → ADP [cytosol] + H+ [cytosol] + 2 Phosphate [cytosol]. Phosphate transport via ABC system (uptake, periplasm) (EC 3.6.3.27), encoded by ALW85_RS05215 and ALW85_RS05220 and ALW85_RS05210 and ALW85_RS02805.
- ATP [cytosol] + H2O [cytosol] + L-Prolinylglycine [periplasm] → ADP [cytosol] + H+ [cytosol] + Phosphate [cytosol] + L-Prolinylglycine [cytosol]. L-Prolinylglycine (Pro-Gly) transport via ABC system (periplasm), encoded by ALW85_RS05975 and ALW85_RS12935.
- ATP [cytosol] + H2O [cytosol] + L-Proline [periplasm] → ADP [cytosol] + H+ [cytosol] + Phosphate [cytosol] + L-Proline [cytosol]. L-proline transport via ABC system (periplasm), encoded by ALW85_RS12400 and ALW85_RS09410.
- H+ [periplasm] + L-Proline [periplasm] ⇌ H+ [cytosol] + L-Proline [cytosol]. L-proline reversible transport via proton symport (periplasm), encoded by ALW85_RS00550.
- ATP [cytosol] + H2O [cytosol] + Putrescine [periplasm] → ADP [cytosol] + H+ [cytosol] + Phosphate [cytosol] + Putrescine [cytosol]. Putrescine transport via ABC system (periplasm) (EC 3.6.3.31), encoded by ALW85_RS03035 and ALW85_RS09745 and ALW85_RS09750 and ALW85_RS09755.
- ATP [cytosol] + H2O [cytosol] + Selenate [periplasm] → ADP [cytosol] + H+ [cytosol] + Phosphate [cytosol] + Selenate [cytosol]. Selenatenate transport via ABC system (periplasm), encoded by ALW85_RS03040 and ALW85_RS03035 and ALW85_RS03065 and ALW85_RS03045.
- ATP [cytosol] + H2O [cytosol] + Selenite [periplasm] → ADP [cytosol] + H+ [cytosol] + Phosphate [cytosol] + Selenite [cytosol]. Selenite ABC transporter (periplasm), encoded by ALW85_RS03040 and ALW85_RS03035 and ALW85_RS03065 and ALW85_RS03045.
- ATP [cytosol] + H2O [cytosol] + Spermidine [periplasm] → ADP [cytosol] + H+ [cytosol] + Phosphate [cytosol] + Spermidine [cytosol]. Spermidine transport via ABC system (periplasm) (EC 3.6.3.31), encoded by ALW85_RS03035 and ALW85_RS09745 and ALW85_RS09750 and ALW85_RS09755.
- NADH [cytosol] + NADP+ [cytosol] + 2 H+ [periplasm] → 2 H+ [cytosol] + NAD+ [cytosol] + NADPH [cytosol]. NAD(P) transhydrogenase (periplasm) (EC 1.6.1.1), encoded by ALW85_RS04505 and ALW85_RS04500.
- ATP [cytosol] + H2O [cytosol] + Thiamin [periplasm] → ADP [cytosol] + H+ [cytosol] + Phosphate [cytosol] + Thiamin [cytosol]. Thiamine transport via ABC system (periplasm), encoded by ALW85_RS05095.
- H+ [periplasm] + Cadmium [cytosol] → H+ [cytosol] + Cadmium [periplasm]. Cadmium (Cd+2) transport out via proton antiport (periplasm), encoded by ALW85_RS04350.
- Cadmium [extracellular space] ⇌ Cadmium [periplasm]. Cadmium (Cd+2) transport via diffusion (extracellular to periplasm), encoded by ALW85_RS13290 or ALW85_RS05345.
- Iron [extracellular space] ⇌ Iron [periplasm]. Iron transporter, encoded by ALW85_RS03760 or ALW85_RS09295.
- Iron [periplasm] ⇌ Iron [cytosol]. Iron transporter, encoded by ALW85_RS03760 or ALW85_RS09295.
- Urea [extracellular space] ⇌ Urea [periplasm]. Urea transport via diffusion (extracellular to periplasm), encoded by ALW85_RS05510.
- Urea [periplasm] ⇌ Urea [cytosol]. Urea transport via facilitate diffusion (periplasm), encoded by ALW85_RS05510.
- Ammonium [extracellular space] ⇌ Ammonium [periplasm]. Ammonia transport via diffusion (extracellular to periplasm), encoded by ALW85_RS13290 or ALW85_RS05345.
- Ammonium [periplasm] ⇌ Ammonium [cytosol]. Ammonia reversible transport (periplasm), encoded by ALW85_RS02365.
- Nitrite [extracellular space] ⇌ nitrite [periplasm]. Nitrite transport via diffusion (extracellular to periplasm), encoded by ALW85_RS13290 or ALW85_RS05345.
- Nitric oxide [extracellular space] ⇌ Nitric oxide [periplasm]. Nitric oxide transport via diffusion (extracellular to periplasm), no gene assigned.
- H2O [periplasm] + Nitric oxide [periplasm] + cytochrome c554 [cytosol] → 2 H+ [periplasm] + cytochrome c554 [periplasm] + nitrite [periplasm]. hydroxylamine:ubiquinone oxidoreductase (EC 1.7.3.4), encoded by ALW85_RS05030 and ALW85_RS05790 and ALW85_RS10645 and ALW85_RS12195.
- cytochrome c554 [periplasm] + Membrane Cytochrome c522 oxidized [cytosol] → cytochrome c554 [cytosol] + Membrane Cytochrome c522 reduced [cytosol]. Cytochrome exchange, no gene assigned.
- Ubiquinone-8 [cytosol] + 2 H+ [periplasm] + 2 Membrane Cytochrome c522 reduced [cytosol] → Ubiquinol-8 [cytosol] + 2 Membrane Cytochrome c522 oxidized [cytosol]. Ubiquinol Synthase, encoded by ALW85_RS03560.
- H2O [periplasm] + 4 cytochrome c554 [cytosol] + Hydroxylamine [periplasm] → 5 H+ [periplasm] + 4 cytochrome c554 [periplasm] + nitrite [periplasm]. Hidroxilamine oxidase, encoded by ALW85_RS05030 and ALW85_RS10645 and ALW85_RS12195.
- Nitric oxide [periplasm] ⇌ Nitric oxide [cytosol]. NO transport (diffusion), no gene assigned.
- Hydroxylamine [cytosol] ⇌ Hydroxylamine [periplasm]. Hydroxylamine transport (diffusion), no gene assigned.
- Hydroxylamine [extracellular space] ⇌ Hydroxylamine [periplasm]. Hydroxylamine transport via diffusion (extracellular to periplasm), no gene assigned.
- Nitrous oxide [extracellular space] ⇌ Nitrous oxide [periplasm]. Nitrious oxide transport via diffusion (extracellular to periplasm), no gene assigned.
- Nitrous oxide [periplasm] ⇌ Nitrous oxide [cytosol]. Nitrious oxide transport (diffusion), no gene assigned.
- Methanol [extracellular space] ⇌ Methanol [periplasm]. Methanol transport via diffusion (extracellular to periplasm), encoded by ALW85_RS13290 or ALW85_RS05345.
- Methanol [periplasm] ⇌ Methanol [cytosol]. Methanol reversible transport via diffusion (periplasm), no gene assigned.
- Glycerol [extracellular space] ⇌ Glycerol [periplasm]. Glycerol transport via diffusion (extracellular to periplasm), encoded by ALW85_RS13290 or ALW85_RS05345.
- H+ [extracellular space] ⇌ H+ [periplasm]. Proton transport via diffusion (extracellular to periplasm), encoded by ALW85_RS13290 or ALW85_RS05345.
- Hydrogen [extracellular space] ⇌ Hydrogen [periplasm]. Hydrogen transport via diffusion (extracellular to periplasm), encoded by ALW85_RS13290 or ALW85_RS05345.
- Hydrogen [periplasm] ⇌ Hydrogen [cytosol]. Hydrogen transport diffusion (periplasm), encoded by ALW85_RS09230 and ALW85_RS09225 and ALW85_RS09220.
- ATP [cytosol] + CoA [cytosol] + H+ [periplasm] + Hexadecanoate (n-C16:0) [periplasm] → AMP [cytosol] + H+ [cytosol] + Palmitoyl-CoA (n-C16:0CoA) [cytosol] + Diphosphate [cytosol]. Fatty-acid-CoA ligase (hexadecanoate transport via vectoral Co-A coupling), encoded by ALW85_RS12250 or ALW85_RS08650.
- ATP [cytosol] + CoA [cytosol] + H+ [periplasm] + Octadecanoate (n-C18:0) [periplasm] → AMP [cytosol] + H+ [cytosol] + Diphosphate [cytosol] + Stearoyl-CoA (n-C18:0CoA) [cytosol]. Fatty-acid-CoA ligase (octadecanoate transport via vectoral Co-A coupling), encoded by ALW85_RS08650 or ALW85_RS12250.
- Acetate [extracellular space] ⇌ Acetate [periplasm]. Acetate transport via diffusion (extracellular to periplasm), encoded by ALW85_RS13290 or ALW85_RS05345.
- H+ [periplasm] + Acetate [periplasm] ⇌ Acetate [cytosol] + H+ [cytosol]. Acetate reversible transport via proton symport (periplasm), encoded by ALW85_RS11180.
- Acetate [periplasm] + Sodium [periplasm] → Sodium [cytosol] + Acetate [cytosol]. Na+/Acetate symport (periplasm), no gene assigned.
- 2 H+ [periplasm] + Succinate [periplasm] → 2 H+ [cytosol] + Succinate [cytosol]. Succinate transport via proton symport (2 H) (periplasm), encoded by ALW85_RS11180.
- H+ [periplasm] + 2-Oxoglutarate [periplasm] ⇌ 2-Oxoglutarate [cytosol] + H+ [cytosol]. 2-oxoglutarate reversible transport via symport (periplasm), encoded by ALW85_RS00550.
- ATP [cytosol] + H2O [cytosol] + L-Threonine [periplasm] → ADP [cytosol] + H+ [cytosol] + Phosphate [cytosol] + L-Threonine [cytosol]. L-threonine transport via ABC system (periplasm), encoded by ALW85_RS00365 and ALW85_RS09885.
- ATP [cytosol] + H2O [cytosol] + D-Xylose [periplasm] → ADP [cytosol] + H+ [cytosol] + Phosphate [cytosol] + D-Xylose [cytosol]. D-xylose transport via ABC system (periplasm), encoded by ALW85_RS05800.
- D-Galacturonate [extracellular space] ⇌ D-Galacturonate [periplasm]. D-galacturonate transport via diffusion (extracellular to periplasm), encoded by ALW85_RS13290 or ALW85_RS05345.
- ATP [cytosol] + H2O [cytosol] + Cob(I)alamin [periplasm] → ADP [cytosol] + H+ [cytosol] + Phosphate [cytosol] + Cob(I)alamin [cytosol]. Cob(1)alamin transport via ABC system (periplasm) (EC 3.6.3.33), encoded by ALW85_RS05495.
- CO2 [periplasm] ⇌ CO2 [cytosol]. CO2 transporter via diffusion (periplasm), no gene assigned.
- ATP [cytosol] + H2O [cytosol] + L-Aspartate [periplasm] → ADP [cytosol] + L-Aspartate [cytosol] + H+ [cytosol] + Phosphate [cytosol]. L-aspartate transport via ABC system (periplasm) (EC 3.6.3.21), encoded by ALW85_RS09885.
- H+ [periplasm] + L-Aspartate [periplasm] → L-Aspartate [cytosol] + H+ [cytosol]. L-aspartate transport in via proton symport (periplasm), encoded by ALW85_RS11180.
- 2 H+ [periplasm] + L-Aspartate [periplasm] → L-Aspartate [cytosol] + 2 H+ [cytosol]. Aspartate transport via proton symport (2 H) (periplasm), encoded by ALW85_RS11180.
- L-Isoleucine [extracellular space] ⇌ L-Isoleucine [periplasm]. L-isoleucine transport via diffusion (extracellular to periplasm), encoded by ALW85_RS13290 or ALW85_RS05345.
- ATP [cytosol] + H2O [cytosol] + L-Isoleucine [periplasm] → ADP [cytosol] + H+ [cytosol] + L-Isoleucine [cytosol] + Phosphate [cytosol]. L-isoleucine transport via ABC system (periplasm), encoded by ALW85_RS09885 and ALW85_RS00365.
- Potassium [extracellular space] ⇌ Potassium [periplasm]. Potassium transport via diffusion (extracellular to periplasm), encoded by ALW85_RS13290 or ALW85_RS05345.
- H+ [periplasm] + Potassium [periplasm] → H+ [cytosol] + Potassium [cytosol]. Potassium transport in via proton symport (periplasm), encoded by ALW85_RS09560 and ALW85_RS09565.
- Potassium [cytosol] + H+ [periplasm] → H+ [cytosol] + Potassium [periplasm]. Potassium transport out via proton antiport (periplasm), encoded by ALW85_RS09900 and ALW85_RS09905 and ALW85_RS09910 and ALW85_RS09915 and ALW85_RS09920 and ALW85_RS09925.
- ATP [cytosol] + H2O [cytosol] + Potassium [periplasm] → ADP [cytosol] + H+ [cytosol] + Potassium [cytosol] + Phosphate [cytosol]. Potassium ABC transporter (periplasm) (EC 3.6.3.10, 3.6.3.12), encoded by ALW85_RS06320.
- ATP [cytosol] + H2O [cytosol] + L-Alanine [periplasm] → ADP [cytosol] + L-Alanine [cytosol] + H+ [cytosol] + Phosphate [cytosol]. L-alanine transport via ABC system (periplasm), encoded by ALW85_RS09885 and ALW85_RS00365.
- ATP [cytosol] + H2O [cytosol] + L-Arabinose [periplasm] → ADP [cytosol] + L-Arabinose [cytosol] + H+ [cytosol] + Phosphate [cytosol]. L-arabinose transport via ABC system (periplasm) (EC 3.6.3.17), encoded by ALW85_RS07605.
- D-Glucuronate [extracellular space] ⇌ D-Glucuronate [periplasm]. D-glucuronat transport via diffusion (extracellular to periplasm), encoded by ALW85_RS13290 or ALW85_RS05345.
- 2 H+ [periplasm] + Fumarate [periplasm] → Fumarate [cytosol] + 2 H+ [cytosol]. Fumarate transport via proton symport (2 H) (periplasm), encoded by ALW85_RS11180.
- Phosphate [extracellular space] ⇌ Phosphate [periplasm]. Phosphate transport via diffusion (extracellular to periplasm), encoded by ALW85_RS13290 or ALW85_RS05345.
- Pyruvate [extracellular space] ⇌ Pyruvate [periplasm]. Pyruvate transport via diffusion (extracellular to periplasm), encoded by ALW85_RS13290 or ALW85_RS05345.
- H+ [periplasm] + Pyruvate [periplasm] ⇌ H+ [cytosol] + Pyruvate [cytosol]. Pyruvate reversible transport via proton symport (periplasm), no gene assigned.
- Sulfate [extracellular space] ⇌ Sulfate [periplasm]. Sulfate transport via diffusion (extracellular to periplasm), encoded by ALW85_RS13290 or ALW85_RS05345.
- ATP [cytosol] + H2O [cytosol] + Sulfate [periplasm] → ADP [cytosol] + H+ [cytosol] + Phosphate [cytosol] + Sulfate [cytosol]. Sulfate transport via ABC system (periplasm) (EC 3.6.3.25), encoded by ALW85_RS03035.
- H+ [periplasm] + Sulfate [periplasm] → H+ [cytosol] + Sulfate [cytosol]. Sulfate transport in via proton symport (periplasm to cytoplasm), no gene assigned.
- Taurine [extracellular space] ⇌ Taurine [periplasm]. Taurine transport via diffusion (extracellular to periplasm), encoded by ALW85_RS13290 or ALW85_RS05345.
- ATP [cytosol] + H2O [cytosol] + Taurine [periplasm] → ADP [cytosol] + H+ [cytosol] + Phosphate [cytosol] + Taurine [cytosol]. Taurine transport via ABC system (periplasm) (EC 3.6.3.36), encoded by ALW85_RS09040 and ALW85_RS09035.
- ATP [cytosol] + H2O [cytosol] + Cobinamide [periplasm] → ADP [cytosol] + H+ [cytosol] + Phosphate [cytosol] + Cobinamide [cytosol]. Cobinamide transport via ABC system (uptake, periplasm) (EC 3.6.3.33), encoded by ALW85_RS05495.
- Sodium [extracellular space] ⇌ Sodium [periplasm]. Sodium transport via diffusion (extracellular to periplasm), encoded by ALW85_RS13290 or ALW85_RS05345.
- Butyrate (n-C4:0) [extracellular space] ⇌ Butyrate (n-C4:0) [periplasm]. Butyrate transport via diffusion (extracellular to periplasm), encoded by ALW85_RS13290 or ALW85_RS05345.
- CO2 [extracellular space] ⇌ CO2 [periplasm]. CO2 transport via diffusion (extracellular to periplasm), encoded by ALW85_RS13290 or ALW85_RS05345.
- L-Leucine [extracellular space] ⇌ L-Leucine [periplasm]. L-leucine transport via diffusion (extracellular to periplasm), encoded by ALW85_RS13290 or ALW85_RS05345.
- ATP [cytosol] + H2O [cytosol] + L-Leucine [periplasm] → ADP [cytosol] + H+ [cytosol] + L-Leucine [cytosol] + Phosphate [cytosol]. L-leucine transport via ABC system (periplasm), encoded by ALW85_RS00365 and ALW85_RS09885.
- L-Lysine [extracellular space] ⇌ L-Lysine [periplasm]. L-lysine transport via diffusion (extracellular to periplasm), encoded by ALW85_RS13290 or ALW85_RS05345.
- ATP [cytosol] + H2O [cytosol] + L-Lysine [periplasm] → ADP [cytosol] + H+ [cytosol] + L-Lysine [cytosol] + Phosphate [cytosol]. L-lysine transport via ABC system (periplasm) (EC 3.6.3.21), encoded by ALW85_RS11725.
- D-Fructose [extracellular space] ⇌ D-Fructose [periplasm]. D-fructose transport via diffusion (extracellular to periplasm), no gene assigned.
- Phosphoenolpyruvate [cytosol] + D-Fructose [periplasm] → D-Fructose 6-phosphate [cytosol] + Pyruvate [cytosol]. Fructose transport via PEP:Pyr PTS (f6p generating) (periplasm), encoded by ALW85_RS11405 and ALW85_RS11400.
- Fe2+ [extracellular space] ⇌ Fe2+ [periplasm]. Iron (II) transport via diffusion (extracellular to periplasm), encoded by ALW85_RS13290 or ALW85_RS05345.
- ATP [cytosol] + H2O [cytosol] + Fe2+ [periplasm] → ADP [cytosol] + Fe2+ [cytosol] + H+ [cytosol] + Phosphate [cytosol]. Iron (II) transport via ABC system (periplasm), encoded by ALW85_RS09740.
- Fe2+ [periplasm] → Fe2+ [cytosol]. Iron (+2) transport in via permease (no H+), no gene assigned.
- Thiosulfate [extracellular space] ⇌ Thiosulfate [periplasm]. Thiosulfate transport via diffusion (extracellular to periplasm), encoded by ALW85_RS13290 or ALW85_RS05345.
- ATP [cytosol] + H2O [cytosol] + Thiosulfate [periplasm] → ADP [cytosol] + H+ [cytosol] + Phosphate [cytosol] + Thiosulfate [cytosol]. Thiosulfate transport via ABC system (periplasm) (EC 3.6.3.25), encoded by ALW85_RS03035.
- L-Valine [extracellular space] ⇌ L-Valine [periplasm]. L-valine transport via diffusion (extracellular to periplasm), encoded by ALW85_RS13290 or ALW85_RS05345.
- ATP [cytosol] + H2O [cytosol] + L-Valine [periplasm] → ADP [cytosol] + H+ [cytosol] + Phosphate [cytosol] + L-Valine [cytosol]. L-valine transport via ABC system (periplasm), encoded by ALW85_RS09885 and ALW85_RS00365.
- Ethanesulfonate [extracellular space] ⇌ Ethanesulfonate [periplasm]. Ethanesulfonate transport via diffusion (extracellular to periplasm), encoded by ALW85_RS13290 or ALW85_RS05345.
- ATP [cytosol] + H2O [cytosol] + Ethanesulfonate [periplasm] → ADP [cytosol] + H+ [cytosol] + Phosphate [cytosol] + Ethanesulfonate [cytosol]. Ethanesulfonate transport via ABC system (periplasm), encoded by ALW85_RS06210 and ALW85_RS07605.
- Butanesulfonate [extracellular space] ⇌ Butanesulfonate [periplasm]. Butanesulfonate transport via diffusion (extracellular to periplasm), encoded by ALW85_RS13290 or ALW85_RS05345.
- ATP [cytosol] + H2O [cytosol] + Butanesulfonate [periplasm] → ADP [cytosol] + H+ [cytosol] + Phosphate [cytosol] + Butanesulfonate [cytosol]. Butanesulfonate transport via ABC system (periplasm), encoded by ALW85_RS07605 and ALW85_RS06210.
- Sulfoacetate [extracellular space] ⇌ Sulfoacetate [periplasm]. Sulfoaceate transport via diffusion (extracellular to periplasm), encoded by ALW85_RS13290 or ALW85_RS05345.

Subsystem: Transport reactions